SGTB (Homo sapiens): relations recorded in Comparative Toxicogenomics Database
Pathway Commons computed the links between genes from records about chemicals. Many just mean that two genes share a chemical or a treatment in the cited papers.

SGTB has its state changed by ABCC1 [PMID 12018890, 23052202, 26598702]; AQP9 [PMID 15336539, 16968895, 19100828, 23563754, 25953102, 26598702]; CSF3 [PMID 22940758, 26598702]; SLC2A1 [PMID 17064664, 26598702].
SGTB is affected by Arsenic Trioxide [PMID 26598702]; Copper [PMID 20971185]; Delta(9)-tetrahydrocannabinol [PMID 16597638]; FR900359 [PMID 37730182]; N(alpha)-methyl-L-tryptophan [PMID 31054353]; S-(1,2-dichlorovinyl)-L-cysteine [PMID 35811015]; all-trans-retinoic acid [PMID 23724009]; benzo[a]pyrene [PMID 26238291]; benzo[a]pyrene diol epoxide I [PMID 19150397]; bisphenol A [PMID 25047013, 29275510, 33221593]; caffeine [PMID 35688186]; camptothecin [PMID 33770205]; carbamazepine [PMID 25979313]; copper(II) sulfate [PMID 19549813]; cyclosporin A [PMID 20106945, 25562108]; disodium selenite [PMID 24383545]; ivermectin [PMID 32959892]; lipopolysaccharide [PMID 35811015]; paracetamol [PMID 26690555, 29067470, 33387578]; perfluorononanoic acid [PMID 32588087]; perfluorooctanoic acid [PMID 36326898]; sodium arsenite [PMID 22714537, 28595984, 34032870]; sunitinib [PMID 31533062]; trichostatin A [PMID 28542535]; urethane [PMID 28818685].
SGTB is affected by valproic acid [PMID 19136453, 21427059, 29154799].